Organism: Homo sapiens
Source: HPA subcellular, main location

Members (2):
MAP1LC3B, MAP1LC3B2

Category: Centriolar satellite;Primary cilium